# XmAb 2513 Drug Metabolism (SMP0128029)

Organism: Homo sapiens
Category: Metabolite Pathway / Metabolic

## Compounds and other labels in the diagram
Amino acids; Protein